Pathway figure: TGFB signaling pathway
Paper: Gene expression profiling of human mesenchymal stem cells derived from bone marrow during expansion and osteoblast differentiation. Birgit Kulterer, et al. BMC Genomics. 2007;8:70-70. PMC1829400, F5
Possible Homo sapiens genes, matched automatically to the figure's text: CHRD, NOG, MYC, DCN

Caption: Illustration of the TGF-β signaling pathway derived from KEGG database with mapped genes according to their expression level (at least two fold up or down regulated); green = down-regulated genes, red = up-regulated genes and yellow = unregulated genes; mapped genes are at least two-fold differentially expressed.
